ITGA3-ITGB1-CD63 complex

Organism: Homo sapiens

Subunits
CD63 antigen (CD63, UniProt P08962). Functions as cell surface receptor for TIMP1 and plays a role in the activation of cellular signaling cascades. Plays a role in the activation of ITGB1 and integrin signaling, leading to the activation of AKT, FAK/PTK2 and MAP kinases. Promotes cell survival, reorganization of the actin cytoskeleton, cell adhesion, spreading and migration, via its role in the activation of AKT and FAK/PTK2. Plays a role in VEGFA signaling via its role in regulating the internalization of KDR/VEGFR2. Plays a role in intracellular vesicular transport processes, and is required for normal trafficking of the PMEL luminal domain that is essential for the development and maturation of melanocytes. Plays a role in the adhesion of leukocytes onto endothelial cells via its role in the regulation of SELP trafficking. May play a role in mast cell degranulation in response to Ms4a2/FceRI stimulation, but not in mast cell degranulation in response to other stimuli.
Integrin alpha-3 (ITGA3, UniProt P26006). Integrin alpha-3/beta-1 is a receptor for fibronectin, laminin, collagen, epiligrin, thrombospondin and CSPG4. Integrin alpha-3/beta-1 provides a docking site for FAP (seprase) at invadopodia plasma membranes in a collagen-dependent manner and hence may participate in the adhesion, formation of invadopodia and matrix degradation processes, promoting cell invasion. Alpha-3/beta-1 may mediate with LGALS3 the stimulation by CSPG4 of endothelial cells migration.
Integrin beta-1 (ITGB1, UniProt P05556)